Ortholog: serine/threonine-protein phosphatase 4 catalytic subunit
KEGG ortholog K15423
Symbol: PPP4C
EC: 3.1.3.16

[Pathways]
  Glucagon signaling pathway (map04922)

[Functional classification]
  KEGG Orthology (KO) > Brite Hierarchies > Protein families: metabolism > Protein phosphatases and associated proteins
  KEGG Orthology (KO) > Brite Hierarchies > Protein families: genetic information processing > DNA repair and recombination proteins
  Enzymes > 3. Hydrolases > 3.1  Acting on ester bonds > 3.1.3  Phosphoric-monoester hydrolases > 3.1.3.16  protein-serine/threonine phosphatase
  Protein phosphatases and associated proteins > Protein serine/threonine phosphatases > Phosphoprotein phosphatases (PPPs) > Protein phosphatase-4 > Catalytic subunits
  DNA repair and recombination proteins > Eukaryotic type > DSBR (double strand breaks repair) > HR (homologous recombination) > Protein phosphatase 4

[Genes in model organisms]
  Homo sapiens (human): PPP4C
  Mus musculus (house mouse): Ppp4c
  Drosophila melanogaster (fruit fly): CG11597, Pp4-19C
  Caenorhabditis elegans (nematode): pph-4.2, pph-4.1
  Saccharomyces cerevisiae (budding yeast): PPH3
  Arabidopsis thaliana (thale cress): PPX1, PPX2
  Rattus norvegicus (rat): Ppp4c
  Danio rerio (zebrafish): ppp4ca, ppp4cb
  Schizosaccharomyces pombe (fission yeast): pph3
  Oryza sativa japonica (Japanese rice): 4346619

[Cross-references]
  COG: COG0639
  GO: 0004722

[References]
  Gingras AC et al. A novel, evolutionarily conserved protein phosphatase complex involved in cisplatin sensitivity. Mol Cell Proteomics 4:1725-40 (2005) doi:10.1074/mcp.M500231-MCP200
  Lee DH et al. A PP4 phosphatase complex dephosphorylates RPA2 to facilitate DNA repair via homologous recombination. Nat Struct Mol Biol 17:365-72 (2010) doi:10.1038/nsmb.1769
